Reaction: H(+) (MNXM1) + dihydroxyacetone (MNXM460) + NADPH (MNXM738702) = NADP(+) (MNXM5) + glycerol (MNXM89612)
Mass and charge balanced.
Compounds:
- H(+) (MNXM1; mnx:PROTON), H, charge 1, SMILES [H+]
- dihydroxyacetone (MNXM460; chebi:16016), C3H6O3, charge 0, SMILES O=C(CO)CO
- NADPH (MNXM738702; chebi:57783), C21H26N7O17P3, charge -4, SMILES NC(=O)C1=CN([C@@H]2O[C@H](COP(=O)([O-])OP(=O)([O-])OC[C@H]3O[C@@H](N4C=NC5=C4N=CN=C5N)[C@H](OP(=O)([O-])[O-])[C@@H]3O)[C@@H](O)[C@H]2O)C=CC1
- NADP(+) (MNXM5; chebi:58349), C21H25N7O17P3, charge -3, SMILES NC(=O)C1=CC=C[N+]([C@@H]2O[C@H](COP(=O)([O-])OP(=O)([O-])OC[C@H]3O[C@@H](N4C=NC5=C4N=CN=C5N)[C@H](OP(=O)([O-])[O-])[C@@H]3O)[C@@H](O)[C@H]2O)=C1
- glycerol (MNXM89612; chebi:17754), C3H8O3, charge 0, SMILES OCC(O)CO

The same reaction in each source database:
- BiGG: Dihydroxyacetone + H+ + Nicotinamide adenine dinucleotide phosphate - reduced = Glycerol + Nicotinamide adenine dinucleotide phosphate
- KEGG: Glycerol + NADP+ <=> Glycerone + NADPH + H+
- MetaCyc: NADP+ + glycerol => H+ + dihydroxyacetone + NADPH
- Rhea: glycerol + NADP(+) = dihydroxyacetone + NADPH + H(+)
- SABIO-RK: NADP+ + Glycerol = H+ + NADPH + Dihydroxyacetone
- ModelSEED: NADP + Glycerol = NADPH + H+ + Glycerone

Names: Glycerol dehydrogenase NADP dependent; glycerol:NADP+ 2-oxidoreductase (glycerone-forming); DHA oxidoreductase; Glycerol dehydrogenase (NADP-dependent); Glycerol:NADP+ 2-oxidoreductase; R01039; dihydroxyacetone (reduced nicotinamide adenine dinucleotide phosphate) reductase; dihydroxyacetone reductase; dihydroxyacetone reductase (NADPH); glycerol 2-dehydrogenase (NADP); glycerol 2-dehydrogenase (NADP+); alcohol dehydrogenase; L-xylulose reductase; glycerol 2-dehydrogenase (NADP(+)); alcohol dehydrogenase (NADP(+)); aldose reductase; glycerol dehydrogenase (NADP(+)); trans-1,2-dihydrobenzene-1,2-diol dehydrogenase
EC numbers: 1.1.1.1 (alcohol dehydrogenase); 1.1.1.10 (L-xylulose reductase); 1.1.1.156 (glycerol 2-dehydrogenase (NADP(+))); 1.1.1.2 (alcohol dehydrogenase (NADP(+))); 1.1.1.21 (aldose reductase); 1.1.1.72 (glycerol dehydrogenase (NADP(+))); 1.3.1.20 (trans-1,2-dihydrobenzene-1,2-diol dehydrogenase)
Source identifiers: BiGG GLYCDy, KEGG R01039, MetaCyc GLYCEROL-2-DEHYDROGENASE-NADP+-RXN, Rhea 12753, SABIO-RK 1324, ModelSEED rxn00764
MetaNetX MNXR100327
